FAM217A (Homo sapiens): relations recorded in Comparative Toxicogenomics Database

FAM217A is affected by FR900359 [PMID 37730182]; valproic acid [PMID 29154799].